Trim62 (MGI:MGI:1914775)
Organism: Mus musculus
Type: Gene Ontology causal activity model

Annotated activities:
- Trim62 acts causally upstream of or within negative regulation of epithelial to mesenchymal transition [PMID 24890125]